Relations of Homo sapiens DEFB118 in Comparative Toxicogenomics Database, through Pathway Commons
Gene-to-gene relations here were derived automatically, often by joining two papers through a shared chemical. They need not mean that one gene acts on the other.

DEFB118 is affected by CGP 52608 [PMID 28238834]; cadmium atom [PMID 35301059]; folic acid [PMID 21867686].
DEFB118 is in a complex with RORA.